AM 6527
Homo sapiens, Comparative Toxicogenomics Database, MeSH C539490

Interactions in context:
- AM 6527 analog inhibits the reaction [3-(2-hydroxy-4-(1,1-dimethylheptyl)phenyl)-4-(3-hydroxypropyl)cyclohexanol binds to and results in increased activity of CNR1 protein] (PMID 27429655)
- AM 6527 analog inhibits the reaction [[3-(2-hydroxy-4-(1,1-dimethylheptyl)phenyl)-4-(3-hydroxypropyl)cyclohexanol binds to and results in increased activity of CNR1 protein] inhibits the reaction [Colforsin results in increased chemical synthesis of Cyclic AMP]] (PMID 27429655)
- AM 6527 inhibits the reaction [3-(2-hydroxy-4-(1,1-dimethylheptyl)phenyl)-4-(3-hydroxypropyl)cyclohexanol binds to and results in increased activity of CNR1 protein] (PMID 27429655)
- AM 6527 inhibits the reaction [[3-(2-hydroxy-4-(1,1-dimethylheptyl)phenyl)-4-(3-hydroxypropyl)cyclohexanol binds to and results in increased activity of CNR1 protein] inhibits the reaction [Colforsin results in increased chemical synthesis of Cyclic AMP]] (PMID 27429655)
- AM 6527 inhibits the reaction [Rimonabant binds to CNR1 protein] (PMID 29549157)
- AM 6527 promotes the reaction [Guanosine 5'-O-(3-Thiotriphosphate) binds to CNR1 protein] (PMID 29549157)
- AM 6527 analog inhibits the reaction [3-(2-hydroxy-4-(1,1-dimethylheptyl)phenyl)-4-(3-hydroxypropyl)cyclohexanol binds to and results in increased activity of CNR2 protein] (PMID 27429655)
- AM 6527 analog inhibits the reaction [[3-(2-hydroxy-4-(1,1-dimethylheptyl)phenyl)-4-(3-hydroxypropyl)cyclohexanol binds to and results in increased activity of CNR2 protein] inhibits the reaction [Colforsin results in increased chemical synthesis of Cyclic AMP]] (PMID 27429655)
- AM 6527 inhibits the reaction [3-(2-hydroxy-4-(1,1-dimethylheptyl)phenyl)-4-(3-hydroxypropyl)cyclohexanol binds to and results in increased activity of CNR2 protein] (PMID 27429655)
- AM 6527 inhibits the reaction [[3-(2-hydroxy-4-(1,1-dimethylheptyl)phenyl)-4-(3-hydroxypropyl)cyclohexanol binds to and results in increased activity of CNR2 protein] inhibits the reaction [Colforsin results in increased chemical synthesis of Cyclic AMP]] (PMID 27429655)
- AM 6527 promotes the reaction [Guanosine 5'-O-(3-Thiotriphosphate) binds to CNR2 protein] (PMID 29549157)

Effects on cell and tissue processes:
- [AM 6527 results in increased activity of CNR1 protein] inhibits the reaction [Colforsin results in increased cAMP biosynthetic process], in CHO Cells (PMID 29549157)
- [AM 6527 results in increased activity of CNR1 protein] inhibits the reaction [[Colforsin results in increased cAMP biosynthetic process] which results in increased abundance of Cyclic AMP], in CHO Cells (PMID 29549157)
